Reaction: an N3-methylcytosine in RNA + 2-oxoglutarate + O2 = a cytosine in RNA + formaldehyde + CO2 + H(+) + succinate
Mass and charge balanced.

The same reaction in each source database:
- MetaCyc: an N3-methylcytosine in RNA + 2-oxoglutarate + dioxygen => a cytosine in RNA + CO2 + formaldehyde + succinate + H+

Names: mRNA N(1)-methyladenine demethylase
EC numbers: 1.14.11.54 (mRNA N(1)-methyladenine demethylase)
Source identifiers: MetaCyc RXN-21235
MetaNetX MNXR192980
